Regulon: Mce2R regulon
Organism: Mycobacterium smegmatis str. MC2 155
Source: RegPrecise 3
Regulator type: Transcription factor
Size: 2 genes in 1 operons
Method: comparative genomics reconstruction; positions are relative to the first gene's start codon
Biological process: Fatty acid metabolism
Regulator family: GntR/Others
Regulator locus tag: MSMEG_3527
Regulog: Mce2R - Mycobacteriaceae

Regulated operons:
Operon mce2R-fah
  Site: ACCACTGGTAAGACCACTTGA at -52 (score 5.9)
  mce2R (MSMEG_3527): Putative transcriptional regulator, GntR family
  fah (MSMEG_3529): Fatty acid hydroxylase FAH1P
